Ethylnitrosourea
Drosophila melanogaster, Comparative Toxicogenomics Database, MeSH D005038

Ethylnitrosourea results in increased mutagenesis of gene:
- v (PMID 11600138)
